Module: Pyrimidine degradation, uracil => 3-hydroxypropanoate
KEGG module M00939
Class: Pathway modules > Nucleotide metabolism > Pyrimidine metabolism

Reaction steps
1) Uracil => (Z)-3-Ureidoacrylate peracid. Uracil + Reduced FMN + Oxygen <=> (Z)-3-Ureidoacrylate peracid + FMN (R09936, EC 1.14.99.46); catalysed by pyrimidine oxygenase (rutA, K09018), flavin reductase (rutF, K09024). Genes: E. coli rutA, rutF.
2) (Z)-3-Ureidoacrylate peracid => (Z)-3-Peroxyaminoacrylate. (Z)-3-Ureidoacrylate peracid + H2O <=> (Z)-3-Peroxyaminoacrylate + Carbamate (R09947, EC 3.5.1.110); catalysed by ureidoacrylate peracid hydrolase (rutB, K09020). Genes: E. coli rutB.
3) (Z)-3-Peroxyaminoacrylate => Aminoacrylate. (Z)-3-Peroxyaminoacrylate <=> Aminoacrylate (R09982); catalysed by aminoacrylate peracid reductase (rutC, K09021). Genes: E. coli rutC.
4) Aminoacrylate => 3-Oxopropanoate. Aminoacrylate + H2O <=> 3-Oxopropanoate + Ammonia (R09983, EC 3.5.1.-); catalysed by aminoacrylate hydrolase (rutD, K09023). Genes: E. coli rutD.
5) 3-Oxopropanoate => 3-Hydroxypropanoate. 3-Hydroxypropanoate + NADP+ <=> 3-Oxopropanoate + NADPH + H+ (R09289, EC 1.1.1.298, 1.1.1.-); catalysed by 3-hydroxypropanoate dehydrogenase (rutE, K09019), 3-hydroxy acid dehydrogenase / malonic semialdehyde reductase (ydfG, K16066). Genes: budding yeast ORA1; E. coli rutE, ydfG.

Required orthologs, block by block
1) complex of pyrimidine oxygenase (rutA, K09018) + flavin reductase (rutF, K09024)
2) ureidoacrylate peracid hydrolase (rutB, K09020)
3) aminoacrylate peracid reductase (rutC, K09021)
4) aminoacrylate hydrolase (rutD, K09023)
5) 3-hydroxypropanoate dehydrogenase (rutE, K09019) or 3-hydroxy acid dehydrogenase / malonic semialdehyde reductase (ydfG, K16066)

Logical definition
K09018+K09024 K09020 K09021 K09023 (K09019,K16066)

Pathways
* Pyrimidine metabolism (map00240)
* Metabolic pathways (map01100)

References
* Kim KS et al. The Rut pathway for pyrimidine degradation: novel chemistry and toxicity problems. J Bacteriol 192:4089-102 (2010) doi:10.1128/JB.00201-10
